MNXR109935: beta-galactoside alpha-(2,6)-sialyltransferase

Reaction: CMP + G00251 = G00393 + CMP-N-acetylneuraminate
Not balanced or not checked.
Compounds:
- CMP (MNXM1103302; chebi:60377), C9H12N3O8P, charge -2, SMILES NC1=NC(=O)N([C@@H]2O[C@H](COP(=O)([O-])[O-])[C@@H](O)[C@H]2O)C=C1
- G00251 (MNXM9316; keggG:G00251)
- G00393 (MNXM13325; keggG:G00393)
- CMP-N-acetylneuraminate (MNXM728327; keggG:G10616)
EC numbers: 2.4.3.1 (beta-galactoside alpha-(2,6)-sialyltransferase)

The same reaction in each source database:
- KEGG R05905: CMP-N-acetylneuraminate + G00393 <=> CMP + G00251
